Methanogenesis: Coenzyme M in Methanothermobacter marburgensis str. Marburg
Subsystem of Casini2022 - Methanothermobacter marburgensis Marburg (BioModels MODEL2211290003), a genome-scale metabolic model of Methanothermobacter marburgensis str. Marburg. It holds 5 reactions and 7 genes.

reaction | equation | compartment | EC | gene rule | PMID
PSLS: ComA: Phosphosulfolactate synthase | Sulfite + Phosphoenolpyruvate, PEP <-> (2R)-O-Phospho-3-sulfolactate | cytosol | 4.4.1.19 | ISG34_01250 | -
PSLP: ComB: 2-Phosphosulfolactate phosphatase | (2R)-O-Phospho-3-sulfolactate + H2O <-> (2R)-3-Sulfolactate + Phosphate | cytosol | 3.1.3.71 | ISG34_07695 | -
SLDx: ComC: Sulfolactate dehydrogenase | (2R)-3-Sulfolactate + NAD+ <-> 3-Sulfopyruvate + NADH + Intracellular proton, H+_c | cytosol | 1.1.1.337 | ISG34_07810 | -
SPDC: ComDE: Sulfopyruvate decarboxylase | 3-Sulfopyruvate + Intracellular proton, H+_c <-> Sulfoacetaldehyde + CO2 | cytosol | 4.1.1.79 | ISG34_07815 and ISG34_07820 | -
CoMF: Sulfoacetaldehyde dehydrogenase, CoM formation (SUM) | Sulfoacetaldehyde + Hydrogen sulfide + 3 Intracellular proton, H+_c + reduced ferredoxin <-> coenzyme M, 2-mercaptoethanesulfonate, 2-mercaptoethanesulphonic acid + H2O + oxidized ferredoxin | cytosol | - | ISG34_01300 and ISG34_05515 | -

Genes: ISG34_01250, ISG34_07695, ISG34_07810, ISG34_07815, ISG34_07820, ISG34_01300, ISG34_05515